Pathway: dimethylallyl diphosphate biosynthesis
Organism: Acidothermus cellulolyticus (strain ATCC 43068 / DSM 8971 / 11B)

Class: Isoprenoid biosynthesis

Sub-pathway: dimethylallyl diphosphate from (2E)-4-hydroxy-3-methylbutenyl diphosphate
Step 1 of 1: 4-hydroxy-3-methylbut-2-enyl diphosphate reductase, gene ispH (Acel_1858), UniProt A0LW20, EC 1.17.7.4
  isopentenyl diphosphate + 2 oxidized [2Fe-2S]-[ferredoxin] + H2O = (2E)-4-hydroxy-3-methylbut-2-enyl diphosphate + 2 reduced [2Fe-2S]-[ferredoxin] + 2 H(+) [RHEA:24488]
  dimethylallyl diphosphate + 2 oxidized [2Fe-2S]-[ferredoxin] + H2O = (2E)-4-hydroxy-3-methylbut-2-enyl diphosphate + 2 reduced [2Fe-2S]-[ferredoxin] + 2 H(+) [RHEA:24825]
  Cofactors: [4Fe-4S] cluster
  Function: Catalyzes the conversion of 1-hydroxy-2-methyl-2-(E)-butenyl 4-diphosphate (HMBPP) into a mixture of isopentenyl diphosphate (IPP) and dimethylallyl diphosphate (DMAPP). Acts in the terminal step of the DOXP/MEP pathway for isoprenoid precursor biosynthesis.
  Evidence for the pathway: by sequence model
